Reaction: chenodeoxycholoyl-CoA + propanoyl-CoA = 3alpha,7alpha,12alpha,26-Tetrahydroxy-5beta-cholestane + CoA
Not balanced or not checked.

The same reaction in each source database:
- BiGG: Chenodeoxyglycocholoyl-CoA + Propanoyl-CoA = Coenzyme A + 3alpha,7alpha,12alpha,26-Tetrahydroxy-5beta-cholestane
- BiGG: Chenodeoxycholoyl coenzyme a + Propanoyl-CoA = Coenzyme A + 3alpha,7alpha,12alpha,26-Tetrahydroxy-5beta-cholestane

Names: Peroxisomal thiolase 2

Source identifiers: BiGG SCP2x, BiGG SCP2x_cho
MetaNetX MNXR188832
